Reaction: Arg-Pro-Arg-Thr-Val-Ser-Phe (MNXM167121) + ATP (MNXM3) = Arg-Pro-Arg-Thr-Val-Ser-phosphate-Phe (MNXM167122) + ADP (MNXM40333)
Not balanced or not checked.
Compounds:
- Arg-Pro-Arg-Thr-Val-Ser-Phe (MNXM167121; sabiorkM:29304)
- ATP (MNXM3; chebi:30616), C10H12N5O13P3, charge -4, SMILES NC1=NC=NC2=C1N=CN2[C@@H]1O[C@H](COP(=O)([O-])OP(=O)([O-])OP(=O)([O-])[O-])[C@@H](O)[C@H]1O
- Arg-Pro-Arg-Thr-Val-Ser-phosphate-Phe (MNXM167122; sabiorkM:29303)
- ADP (MNXM40333; chebi:456216), C10H12N5O10P2, charge -3, SMILES NC1=NC=NC2=C1N=CN2[C@@H]1O[C@H](COP(=O)([O-])OP(=O)([O-])[O-])[C@@H](O)[C@H]1O

The same reaction in each source database:
- SABIO-RK: ATP + Arg-Pro-Arg-Thr-Val-Ser-Phe = ADP + Arg-Pro-Arg-Thr-Val-Ser-phosphate-Phe

Names: non-specific serine/threonine protein kinase
EC numbers: 2.7.11.1 (non-specific serine/threonine protein kinase)
Source identifiers: SABIO-RK 13745
MetaNetX MNXR132296
